Organism: Saccharolobus islandicus (strain Y.N.15.51 / Yellowstone #2) (Sulfolobus islandicus)

Sub-pathway: pyruvate from D-glyceraldehyde 3-phosphate
Step 1 of 5: Glyceraldehyde-3-phosphate dehydrogenase, gene gap (YN1551_1251), UniProt C3NGT6, EC 1.2.1.59
  D-glyceraldehyde 3-phosphate + phosphate + NADP(+) = (2R)-3-phospho-glyceroyl phosphate + NADPH + H(+) [RHEA:10296]
  D-glyceraldehyde 3-phosphate + phosphate + NAD(+) = (2R)-3-phospho-glyceroyl phosphate + NADH + H(+) [RHEA:10300]
  Location: Cytoplasm
  Evidence for the pathway: by sequence model
Step 3 of 5: 2,3-bisphosphoglycerate-independent phosphoglycerate mutase, gene apgM (YN1551_1123), UniProt C3NGG9, EC 5.4.2.12
  (2R)-2-phosphoglycerate = (2R)-3-phosphoglycerate [RHEA:15901]
  Function: Catalyzes the interconversion of 2-phosphoglycerate and 3-phosphoglycerate.
  Evidence for the pathway: by sequence model
Step 4 of 5: Enolase, gene eno (YN1551_1555), UniProt C3NHN3, EC 4.2.1.11
  (2R)-2-phosphoglycerate = phosphoenolpyruvate + H2O [RHEA:10164]
  Cofactors: Mg(2+)
  Location: Cytoplasm. Secreted. Cell surface
  Function: Catalyzes the reversible conversion of 2-phosphoglycerate (2-PG) into phosphoenolpyruvate (PEP). It is essential for the degradation of carbohydrates via glycolysis.
  Evidence for the pathway: by sequence model

Pathway: glycolysis (carbohydrate degradation) in Saccharolobus islandicus (strain Y.N.15.51 / Yellowstone #2) (Sulfolobus islandicus).
